PsrA regulon
Shewanella baltica OS155, RegPrecise 3

Biological process: Fatty acid degradation
Effector: Oleate
Regulator family: TetR
Regulator locus tag: Sbal_2245
Regulog: PsrA - Shewanellaceae
Regulator type: Transcription factor
Regulation mode: repressor
Size: 26 genes in 17 operons
Method: comparative genomics reconstruction; positions are relative to the first gene's start codon

Regulated operons:
- echH. Site: AATTAAACAGCTGTTTGAAT at -79 (score 6.1). Genes: echH (Sbal_3582): enoyl-CoA hydratase/isomerase family protein.
- sdhC-sdhD-sdhA-sdhB. Site: ATTTAAATAAGCGTTTAAAT at -330 (score 5.7). Genes: sdhC (Sbal_2519): succinate dehydrogenase, cytochrome b556 subunit; sdhD (Sbal_2518): succinate dehydrogenase subunit D; sdhA (Sbal_2517): succinate dehydrogenase, flavoprotein subunit; sdhB (Sbal_2516): succinate dehydrogenase, iron-sulfur protein.
- etfB-etfA. Site: ATGCAAACAGGCGTTTGACT at -121 (score 5.4). Genes: etfB (Sbal_2847): electron transfer flavoprotein, beta subunit; etfA (Sbal_2846): electron transfer flavoprotein, alpha subunit.
- Sbal_0657. Site: ATTCGAACACACGTTTAATT at -42 (score 5.4). Genes: Sbal_0657: hypothetical protein.
- fadI-fadJ. Site: AAACAAACAGGTGTTTAAAA at -168 (score 5.4). Genes: fadI (Sbal_2761): fatty oxidation complex, beta subunit; fadJ (Sbal_2760): fatty oxidation complex, alpha subunit.
- SO0881-SO0882. Site: ATTAAAACGTGTGTTTAATT at -155 (score 5.9). Genes: SO0881 (Sbal_3483): conserved hypothetical protein; SO0882 (Sbal_3482): oxidoreductase, GMC family.
- acdH. Site: ATTAAAACAACTGTTTTAAT at -41 (score 6.1). Genes: acdH (Sbal_2077): acyl-CoA dehydrogenase family protein.
- fadE2. Site: ATTTAAACAATTGTTTGAAA at -156 (score 5.9). Genes: fadE2 (Sbal_2306): oxidoreductase, acyl-CoA dehydrogenase family.
- SO2935. Sites: TTTCATTCATTTGTTTGAAA at -86 (score 4.5); TTTGAAACATGCGTTTATCA at -73 (score 4.5). Genes: SO2935 (Sbal_2694): oxidoreductase, short-chain dehydrogenase/reductase family.
- fadD2. Site: ATCTAAACACCTGTTTAACT at -66 (score 5.4). Genes: fadD2 (Sbal_0956): long-chain-fatty-acid--CoA ligase.
- aceB-aceA. Site: AATAAAACGGTCGTTTAAAT at -515 (score 5.9). Genes: aceB (Sbal_1316): malate synthase A; aceA (Sbal_1317): isocitrate lyase.
- fadD1. Site: ATTAAAACGCTCGTATGATT at -137 (score 5.4). Genes: fadD1 (Sbal_1864): long-chain-fatty-acid--CoA ligase.
- etfD. Site: AATAAAACGCCCGTTTACAA at -70 (score 5.4). Genes: etfD (Sbal_0283): electron-transferring-flavoprotein dehydrogenase.
- fadB-fadA. Site: AATTAAACAGTCGTTTAAAT at -162 (score 6.1). Genes: fadB (Sbal_0021): fatty oxidation complex, alpha subunit; fadA (Sbal_0020): fatty oxidation complex, beta subunit.
- gltA. Site: ATTTAAACGCTTATTTAAAT at -105 (score 5.7). Genes: gltA (Sbal_2520): citrate synthase.
- fadH. Sites: TTTAAATCACTTGTTTTAAA at -31 (score 5); TTTTAAAAGGATGTTTGAAT at -18 (score 5.4). Genes: fadH (Sbal_2056): NADP-dependent 2,4-dienoyl-CoA reductase.
- psrA-fadE1. Site: ATTTAAACGAGTGTTTTAAA at -38 (score 5.9). Genes: psrA (Sbal_2245): fatty acid degradation transcriptional regulator, TetR family; fadE1 (Sbal_2244): oxidoreductase, acyl-CoA dehydrogenase family.
